Regulon: ThiR regulon
Species: Halobacterium salinarum R1
Database: RegPrecise 3
Biological process: Thiamine transport; Thiamine biosynthesis
Effector: Thiamine phosphate
Regulator family: [Other]
Regulator locus tag: OE1385F
Regulog: ThiR - Halobacteriales
Regulator type: Transcription factor
Regulation mode: repressor
Size: 3 genes in 2 operons
Method: comparative genomics reconstruction; positions are relative to the first gene's start codon

Regulated operons:
- thi4-thiDN. Sites: TAATTATCTAGTTGTAC at -28 (score 4.2); GTACCATGTAGTGGTAT at -15 (score 4.6). Genes: thi4 (OE4651F): Thiazole biosynthetic enzyme Thi4; thiDN (OE4654F): Phosphomethylpyrimidine kinase (EC 2.7.4.7) / Thiamin-phosphate synthase ThiN (EC 2.5.1.3).
- thiC. Sites: TTATTATCTAGTGGTAT at -30 (score 4.8); GTATCACTAAGTAATTG at -17 (score 4.5). Genes: thiC (OE2057F): Thiamin biosynthesis protein ThiC.
